Pathway figure: Effect of NAR on APP-induced activation of the NLRP3 inflammasome signalling pathway
Paper: Naringin’s Alleviation of the Inflammatory Response Caused by Actinobacillus pleuropneumoniae by Downregulating the NF-κB/NLRP3 Signalling Pathway. Qilin Huang, et al. Int J Mol Sci. 2024 Jan;25(2). PMC10816821, F7
Possible Homo sapiens genes, matched automatically to the figure's text: NLRP3, RELA, SYT1, GORASP1, WNK1, NFKB1, STS, PYCARD, IL1A, IL1B, IL18

Caption: Effect of NAR on APP-induced activation of the NLRP3 inflammasome signalling pathway. The activation of the NLRP3 inflammasome is a dual-signalling activation mechanism. Firstly, APP enters the organism and activates NF-κB via pathogen-associated molecular patterns (PAMPs) or damage-associated molecular patterns (DAMPs). This prompts the entry of the P65 subunit into the nucleus for transcription, thereby promoting the transcription and release of inflammatory factors such as NLRP3, pro-Caspase-1, pro-IL-1β, and other inflammatory cytokines. Transcription and release is the preparatory stage of NLRP3 inflammatory vesicle activation. The second signal is stimulated by APP, K+ efflux, or other factors, which activates the assembly of the NLRP3 inflammasome and, in turn, elicits pro-Caspase-1 to form activated Caspase-1. The activated Caspase-1 can cause cellular death by cleaving Gasdermin D and can activate the NLRP3–ASC–Caspase-1 pathway to increase the maturation and release of IL-1β and IL-18. It was found that NAR could alleviate the APP-induced inflammatory response by inhibiting the dual signalling activation mechanism of the NLRP3 inflammasome
